# secukinumab
Type: antibody, approved drug

Targets:
IL-17A (antibody, binding, selective; pIC50 8.7; human)
IL-17A (antibody, binding, selective; pKd 9.9; human)